Left side:
- ergosta-5,7,22,24(28)-tetraen-3beta-ol [ergosta-5,7,22,24(28)-tetraen-3β-ol]: CHEBI:18249; formula C28H42O, charge 0; SMILES C=C(/C=C/[C@@H](C)[C@H]1CC[C@H]2C3=CC=C4C[C@@H](O)CC[C@]4(C)[C@H]3CC[C@]12C)C(C)C
- acetyl-CoA [acetyl-CoA(4−)]: CHEBI:57288; formula C23H34N7O17P3S, charge -4; SMILES CC(=O)SCCNC(=O)CCNC(=O)[C@H](O)C(C)(C)COP(=O)([O-])OP(=O)([O-])OC[C@H]1O[C@@H](n2cnc3c(N)ncnc32)[C@H](O)[C@@H]1OP(=O)([O-])[O-]
Right side:
- ergosta-5,7,22,24(28)-tetraen-3beta-yl acetate [ergosta-5,7,22,24(28)-tetraen-3β-yl acetate]: CHEBI:64971; formula C30H44O2, charge 0; SMILES C=C(/C=C/[C@@H](C)[C@H]1CC[C@H]2C3=CC=C4C[C@@H](OC(C)=O)CC[C@]4(C)[C@H]3CC[C@]12C)C(C)C
- CoA [coenzyme A(4−)]: CHEBI:57287; formula C21H32N7O16P3S, charge -4; SMILES CC(C)(COP(=O)([O-])OP(=O)([O-])OC[C@H]1O[C@@H](n2cnc3c(N)ncnc32)[C@H](O)[C@@H]1OP(=O)([O-])[O-])[C@@H](O)C(=O)NCCC(=O)NCCS
Reaction SMILES (left to right): [H][C@@]12CC[C@]([H])([C@H](C)/C=C/C(=C)C(C)C)[C@@]1(C)CC[C@@]1([H])/C2=C\C=C2\C[C@@H](O)CC[C@@]21C.CC(=O)SCCNC(=O)CCNC(=O)[C@H](O)C(C)(C)COP(=O)([O-])OP(=O)([O-])OC[C@H]1O[C@@H](N2C=NC3=C2N=CN=C3N)[C@H](O)[C@@H]1OP(=O)([O-])[O-]>>[H][C@@]12CC[C@]([H])([C@H](C)/C=C/C(=C)C(C)C)[C@@]1(C)CC[C@@]1([H])/C2=C\C=C2\C[C@@H](OC(C)=O)CC[C@@]21C.CC(C)(COP(=O)([O-])OP(=O)([O-])OC[C@H]1O[C@@H](N2C=NC3=C2N=CN=C3N)[C@H](O)[C@@H]1OP(=O)([O-])[O-])[C@@H](O)C(=O)NCCC(=O)NCCS
Status: approved, chemically balanced.

Literature: PMID:18034159

These participants make up RHEA:33527: ergosta-5,7,22,24(28)-tetraen-3beta-ol + acetyl-CoA = ergosta-5,7,22,24(28)-tetraen-3beta-yl acetate + CoA
